Transcriptional control of flavonoid biosynthesis
Transcriptional control of flavonoid biosynthesis. Shutian Li. Plant Signal Behav. 2014;9:e27522. PMC4091223, F1

Figure 1. The biosynthetic pathway for flavonols, anthocyanins, and PAs in Arabidopsis. This pathway starts with the general phenylpropanoid metabolism and subsequent steps are catalyzed by a series of structural enzymes leading to the biosynthesis of 3 final end products, including flavonols, anthocyanins, and PAs. The early biosynthetic genes (EBGs) are activated by 3 functionally redundant R2R3-MYB proteins (MYB11, MYB12, and MYB111), whereas the expression of the late biosynthetic genes (LBGs) requires the transcriptional activation activity of the R2R3-MYB/bHLH/WD40 (MBW) complex. Enzymes are denoted in uppercase and corresponding genetic loci are indicated in italic lowercase letters. PAL, phenylalanine ammonia-lyase; C4H, cinnamate 4-hydroxylase; 4CL, 4-coumarate:CoA ligase; CHS, chalcone synthase; CHI, chalcone isomerase; F3H, flavanone 3-hydroxylase; F3′H, flavanone 3′-hydroxylase; DFR, dihydroflavonol 4-reductase; LDOX, leucoanthocyanidin dioxygenase; ANR, anthocyanidin reductase; tt, transparent testa; ban, banyuls.
